Lipoprotein biosynthesis (diacylglyceryl transfer) in Bacillus subtilis (strain 168)

Class: Protein modification

Member: Phosphatidylglycerol--prolipoprotein diacylglyceryl transferase, gene lgt (BSU34990), UniProt O34752, EC 2.5.1.145
  L-cysteinyl-[prolipoprotein] + a 1,2-diacyl-sn-glycero-3-phospho-(1'-sn-glycerol) = an S-1,2-diacyl-sn-glyceryl-L-cysteinyl-[prolipoprotein] + sn-glycerol 1-phosphate + H(+) [RHEA:56712]
  Location: Cell membrane; Multi-pass membrane protein
  Function: Catalyzes the transfer of the diacylglyceryl group from phosphatidylglycerol to the sulfhydryl group of the N-terminal cysteine of a prolipoprotein, the first step in the formation of mature lipoproteins. Required for spore germination.
  Evidence for the pathway: by sequence model
